2,3,3',4,4',5-Hexachlorobiphenyl
KEGG compound C18120
Also called: PCB 156

Properties
Formula: C12H4Cl6
Exact mass: 357.8444
Mol weight: 360.87

Pathways
Dioxin degradation (map00621)

Classification
Endocrine disrupting compounds > Dioxins and dioxin-like compounds > Mono-ortho PCBs

Cross-references
CAS: 38380-08-4
PubChem: 96024337
ChEBI: 81522
J-GLOBAL: J151.552G
